9,10-Dihydroxy-12,13-epoxyoctadecanoate
KEGG compound C14837
Also called: 9,10-Dihydroxy-12,13-epoxyoctadecanoic acid

Properties
Formula: C18H34O5
Exact mass: 330.2406
Mol weight: 330.46

Pathways
Linoleic acid metabolism (map00591)

Classification
Lipids > FA  Fatty acyls > FA02 Octadecanoids > FA0200 Other Octadecanoids

Cross-references
PubChem: 17395835
ChEBI: 34503
J-GLOBAL: J2.789.538G
